Relations of Homo sapiens SLC3A1 in PathBank, through Pathway Commons
Pathway Commons derived these pairs by rule from the database's reactions. Any PMIDs belong to those reactions, and may not test the pair.

SLC3A1 catalyses a step that precedes the step catalysed by GCLC; GCLM.